Organism: Bos taurus
Type: enzyme
General function: Involved in GABA-A receptor activity

Associated metabolites:
Chlorine

Protein: Putative uncharacterized protein (UniProt A0JN66, BMDBP01859)